Taf4 (MGI:MGI:2152346)
Organism: Mus musculus
Type: Gene Ontology causal activity model

Annotated activities:
- Taf4 has DNA binding [PMID 18722179]
- Taf4 acts causally upstream of or within transcription by RNA polymerase II [PMID 11557891]
- Taf4 acts causally upstream of or within ovarian follicle development [PMID 11557891]
- Taf4 acts causally upstream of or within DNA-templated transcription [PMID 11570813]
- Taf4 has protein binding; input Tbp [PMID 12665565]
Other statements:
- Taf4 (located in nucleus (part of liver)) [PMID 22323595]
- Taf4 (located in nucleus (part of spermatid)) [PMID 12665565]
- Taf4 (located in nucleus (part of spermatocyte)) [PMID 12665565]
- Taf4 (located in nucleus) [PMID 18722179]
- Taf4 (part of transcription factor TFIID complex) [PMID 14580349]